Shared molecular and cellular mechanisms of premature ageing and ageing-associated diseases
Shared molecular and cellular mechanisms of premature ageing and ageing-associated diseases. Nard Kubben, et al. Nat Rev Mol Cell Biol. 2017 Oct;18(10):595-609. PMC6290461, Figure 1 |

An overview of the cellular ageing defects that underlie premature ageing disorders, regular ageing and ageing-associated disease. These ageing defects are interconnected and include reduced DNA repair pathway efficiency, loss of genomic integrity, a global loss of heterochromatin, alterations in metabolic signalling, increased formation of reactive oxygen species (ROS) by mitochondria, reduced activity of proteostasis-promoting proteolytic pathways and activation of senescence pathways. Post-translational processing of wild-type prelamin A by the zinc metalloproteinase ZMPSTE24 releases mature wild-type lamin A that is incorporated in the nuclear lamina (indicated in the left half of the cell nucleus). In the premature ageing disease Hutchinson–Gilford progeria syndrome (HGPS), the LMNAG608G mutation activates a cryptic splice site that results in the formation of a prelamin A isoform lacking 50 amino acids, including the ZMPSTE24 cleavage site, and is named progerin (indicated in the right half of the cell nucleus). Incorporation of this mutant isoform into the nuclear lamina distorts the nuclear shape and further contributes to other ageing defects shown in the figure (thin arrows indicate dysregulated pathways and mechanisms). AMPK, AMP-activated protein kinase; HR, homologous recombination; IL-1, interleukin-1; NER, nucleotide excision repair; NHEJ, non-homologous end joining; NF-κB, nuclear factor-κB; PGC1α, proliferator-activated receptor-γ co-activator 1α; SIRT1, sirtuin 1.

Possible Homo sapiens genes, matched automatically to the figure's text: ZMPSTE24, MTOR, IL6
